Ribosomal proteins

Organism: Bacillus subtilis 168
Source: SubtiWiki functional category

Parent categories: Information processing > Protein synthesis, modification and degradation > Translation

Genes and their functions:
- ctc (BSU_00520): translation (under stress conditions)
   product: ribosomal protein BL25
   localization: in the ribosome (large subunit) [PMID 12432960]
- motI (BSU_22910): control of motA activity
   product: c-di-GMP receptor protein
   cofactors: c-di-GMP [PMID 22821967]
   effectors: binding of c-di-GMP stimulates the inhibitory interaction with motA [PMID 22821967]
   localization: forms motA-dependent spots at the membrane [PMID 29196522]
- rplA (BSU_01030): translation
   product: ribosomal protein L1 (uL1)
   localization: ribosome (according to UniProt); cytoplasm, region surrounding the nucleoid [PMID 36406443]
- rplB (BSU_01190): translation
   product: ribosomal protein L2 (uL2)
   essential: yes
- rplC (BSU_01160): translation
   product: ribosomal protein L3 (uL3)
   reaction: rplC binding to the precursor 23S rRNA stimulates mrnC activity [PMID 19154332]
   localization: located at the peptidyl transferase center of the 50S ribosomal subunit [PMID 23759864]
   essential: yes
- rplD (BSU_01170): translation
   product: ribosomal protein L4 (uL4)
   essential: yes
- rplE (BSU_01280): translation
   product: ribosomal protein L5 (uL5)
   essential: yes
- rplF (BSU_01310): translation
   product: ribosomal protein L6 (uL6)
   essential: yes
- rplGB (BSU_01090): unknown
   reaction: binds K-turns in RNA switches as they occur in the L-box, the S-box and the T-box [PMID 22355167]
   localization: cytoplasm (according to UniProt)
- rplI (BSU_40500): translation
   product: ribosomal protein L9 (bL9)
- rplJ (BSU_01040): translation
   product: ribosomal protein L10 (uL10)
   localization: ribosome (according to UniProt)
   essential: yes
- rplK (BSU_01020): translation
   product: ribosomal protein L11 (uL11)
   reaction: recruitment of rqcH to the 50S subunit of stalled ribosomes [PMID 34255840]
   modification: phosphorylated on Arg-94 [PMID 22517742]
   localization: ribosome (according to UniProt)
- rplL (BSU_01050): translation
   product: ribosomal protein L12 (bL12)
   localization: ribosome (according to UniProt)
   essential: yes
- rplM (BSU_01490): translation
   product: ribosomal protein L13 (uL13)
   essential: yes
- rplN (BSU_01260): translation
   product: ribosomal protein L14 (uL14)
   modification: phosphorylated on Arg-7 [PMID 31221751, 22517742]
   essential: yes
- rplO (BSU_01350): translation
   product: ribosomal protein L15 (uL15)
- rplP (BSU_01230): translation
   product: ribosomal protein L16
   essential: yes
- rplQ (BSU_01440): translation
   product: ribosomal protein L17 (bL17)
   essential: yes
- rplR (BSU_01320): translation
   product: ribosomal protein L18 (uL18)
   essential: yes
- rplS (BSU_16040): translation
   product: ribosomal protein L19 (bL19)
   essential: yes
- rplT (BSU_28850): translation
   product: ribosomal protein L20 (bL20)
   reaction: excess rplT binds the untranslated region of the infC-rpmI-rplT-ysdA operon mRNA to terminate transcription [PMID 29925569]
   localization: cytosolic large ribosomal subunit (according to UniProt)
   essential: yes
- rplU (BSU_27960): translation
   product: ribosomal protein L21 (bL21)
   essential: yes
- rplV (BSU_01210): translation
   product: ribosomal protein L22 (uL22)
   localization: ribosome
- rplW (BSU_01180): translation
   product: ribosomal protein L23 (uL23)
   modification: phosphorylated on Arg-10 [PMID 22517742]
   localization: membrane associated [PMID 18763711]
- rplX (BSU_01270): translation
   product: ribosomal protein L24 (uL24)
   localization: cytoplasm (according to Swiss-Prot)
   essential: yes
- rpmA (BSU_27940): translation
   product: ribosomal protein L27 (bL27)
   modification: the N-terminal extension is cleaved off by prp [PMID 25388641]
   localization: cytoplasm (according to Swiss-Prot)
   essential: yes
- rpmB (BSU_15820): translation
   product: ribosomal protein L28 (bL28)
- rpmC (BSU_01240): translation
   product: ribosomal protein L29 (uL29)
- rpmD (BSU_01340): translation
   product: ribosomal protein L30 (uL30)
   essential: yes
- rpmE (BSU_37070): translation
   product: ribosomal protein L31 (bL31)
   cofactors: requires zinc for activity [PMID 19648245, 15049826]
- rpmEB (BSU_30700): survival of salt stress
   product: accessory ribosomal protein
   modification: phosphorylated on Arg-70 [PMID 22517742]
- rpmF (BSU_15080): translation
   product: ribosomal protein L32 (bL32)
- rpmGA (BSU_24900): translation
   product: ribosomal protein L33a (bL33a)
   cofactors: requires zinc for activity [PMID 19648245]
   modification: phosphorylated on Arg-29 [PMID 22517742]
   localization: ribosome (according to UniProt)
- rpmGB (BSU_00990): translation
   product: ribosomal protein L33b
   cofactors: requires zinc for activity [PMID 19648245]
   localization: ribosome (according to UniProt)
- rpmGC (new_2477758_2477958_c): replaces L33 under conditions of zinc depletion
   product: ribosomal protein L33*
   localization: ribosome (according to UniProt)
- rpmH (BSU_41060): translation
   product: ribosomal protein L34 (bL34)
   reaction: required for efficient 70S-ribosome formation [PMID 25182490]
   localization: ribosome
- rpmI (BSU_28860): translation
   product: ribosomal protein L35 (bL35)
- rpmJ (BSU_01400): translation
   product: ribosomal protein L36 (bL36)
- rpsA (BSU_22880): translation
   product: ribosomal protein S1
   reaction: contributes to mRNA delivery to the ribosome by RNA polymerase bioRxiv
   modification: phosphorylation on Ser-243 [PMID 17218307]
   localization: cytoplasm, region surrounding the nucleoid [PMID 36406443]
- rpsB (BSU_16490): translation
   product: ribosomal protein uS2
   localization: ribosome, at the dimer interface of hibernating ribosomes to prevent loss of the protein [PMID 32123037]
   essential: yes
- rpsC (BSU_01220): translation
   product: ribosomal protein S3 (uS3)
   localization: ribosome, at the dimer interface of hibernating ribosomes to prevent loss of the protein [PMID 32123037]
   essential: yes
- rpsD (BSU_29660): translation
   product: ribosomal protein S4 (uS4)
   essential: yes
- rpsE (BSU_01330): translation
   product: ribosomal protein S5 (uS5)
   essential: yes
- rpsF (BSU_40910): translation
   product: ribosomal protein bS6
- rpsG (BSU_01110): translation
   product: ribosomal protein S7 (uS7)
   modification: phosphorylated on Arg-10 [PMID 22517742]
   localization: ribosome (according to UniProt)
   essential: yes
- rpsH (BSU_01300): translation
   product: ribosomal protein S8 (uS8)
   modification: phosphorylated on Arg-72 [PMID 22517742]
   essential: yes
- rpsI (BSU_01500): translation
   product: ribosomal protein S9 (uS9)
   modification: phosphorylated on Arg-20 [PMID 22517742]; acetylated at the N-terminus [PMID 19653700]
   essential: yes
- rpsJ (BSU_01150): translation
   product: ribosomal protein S10 (uS10)
   modification: phosphorylated on Ser-32 during germination [PMID 26381121]
   localization: located near the aminoacyl-tRNA site of the 30S ribosomal subunit [PMID 23759864]
   essential: yes
- rpsK (BSU_01420): translation
   product: ribosomal protein S11 (uS11)
   essential: yes
- rpsL (BSU_01100): translation
   product: ribosomal protein S12 (uS12)
   modification: phosphorylated on Arg-123 [PMID 22517742]
   localization: ribosome (according to UniProt)
   essential: yes
- rpsM (BSU_01410): translation
   product: ribosomal protein S13 (uS13)
   modification: phosphorylated on Arg-3 and Arg-93 [PMID 22517742]
   essential: yes
- rpsN (BSU_01290): translation
   product: ribosomal protein S14 (uS14)
   cofactors: requires zinc for activity [PMID 19648245]
   modification: phosphorylated on Arg-41 [PMID 22517742]
   essential: yes
- rpsNB (BSU_08880): translation
   product: alternative ribosomal protein S14*
- rpsO (BSU_16680): translation
   product: ribosomal protein S15 (uS15)
   essential: yes
- rpsP (BSU_15990): translation
   product: ribosomal protein S16 (bS16)
   essential: yes
- rpsQ (BSU_01250): translation
   product: ribosomal protein S17 (uS17)
   essential: yes
- rpsR (BSU_40890): translation
   product: ribosomal protein S18 (bS18)
   modification: acetylated by rimI [PMID 18596200]
   essential: yes
- rpsS (BSU_01200): translation
   product: ribosomal protein S19 (uS19)
   essential: yes
- rpsT (BSU_25550): translation
   product: ribosomal protein S20 (bS20)
- rpsU (BSU_25410): translation
   product: ribosomal protein S21 (bS21)
